# Glycosylphosphatidylinositol-N-acetylglucosaminyltransferase complex
Organism: Drosophila melanogaster
Complex Portal accession: CPX-2685

Monoglycosyltransferase complex that catalyses the transfer of N-acetylglucosamine from UDP-N-acetylglucosamine to the 6-position of phosphatidylinositol, the first, and committed, step of glycosylphosphatidylinositol (GPI) biosynthesis. GPI is a complex glycolipid with a core structure, phosphoethanolamine-6-mannose-alpha1,2-mannose-alpha1,6-mannose-alpha1,4-glucosamine-alpha1,6-inositol-phospholipid that functions as a membrane anchor for many cell surface proteins.

Gene Ontology: glycosylphosphatidylinositol-N-acetylglucosaminyltransferase (GPI-GnT) complex (GO:0000506); phosphatidylinositol N-acetylglucosaminyltransferase activity (GO:0017176); endoplasmic reticulum membrane (GO:0005789)

Components:
- PIG-C (UniProt A0A2U8U156)
- PIG-A (UniProt Q7JUM3)
- PIG-Q (UniProt Q8IR17)
- PIG-P (UniProt Q8MSE4)
- PIG-H (UniProt Q9VHX6)

EC: 2.4.1.198
Rhea reactions: RHEA:14789
Evidence: biological system reconstruction evidence based on inference from background scientific knowledge used in manual assertion (ECO:0005547)
References: PMID 23250212, PMID 29484956